Pathway: spermidine biosynthesis
Organism: Clostridium perfringens (strain 13 / Type A)

Class: Amine and polyamine biosynthesis

Sub-pathway: spermidine from putrescine
Step 1 of 1: Polyamine aminopropyltransferase, gene speE (CPE0550), UniProt Q8XMY8, EC 2.5.1.16
  S-adenosyl 3-(methylsulfanyl)propylamine + putrescine = S-methyl-5'-thioadenosine + spermidine + H(+) [RHEA:12721]
  Location: Cytoplasm
  Evidence for the pathway: by sequence model
